AGN 193109
Rattus norvegicus, Comparative Toxicogenomics Database, MeSH C096920

AGN 193109 results in decreased expression of mRNA:
- Rbp1 (PMID 12576510)
